AhR activation leading to endometriosis
Adverse outcome pathway 577, AOP-Wiki. Short name: AhR and Endometriosis

Events in order:
1. Molecular initiating event: Activation, AhR [molecular level]
2. Key event: Increase, Progesterone resistance [cellular level]
3. Key event: Increase, Inflammation [cellular level]
4. Adverse outcome: Endometriosis [tissue level]

Causal links:
- Activation, AhR -> Increase, Progesterone resistance (adjacent)
- Increase, Progesterone resistance -> Increase, Inflammation (adjacent, quantitative understanding moderate)
- Increase, Inflammation -> Endometriosis (adjacent)

Prototypical stressors: 2,3,7,8-tetrachlorodibenzo-p-dioxin (TCDD)

Sex: Female (high)

Evidence for chemical initiation (Activation, AhR):
The AHR can be activated by several structurally diverse chemicals, but binds preferentially to planar halogenated aromatic hydrocarbons and polycyclic aromatic hydrocarbons. Dioxin-like compounds (DLCs), which include polychlorinated dibenzo-p-dioxins (PCDDs), polychlorinated dibenzofurans (PCDFs) and certain polychlorinated biphenyls (PCBs), are among the most potent AHR ligands[38]. Only a subset of PCDD, PCDF and PCB congeners has been shown to bind to the AHR and cause toxic effects to those elicited by TCDD. Until recently, TCDD was considered to be the most potent DLC in birds[39]; however, recent reports indicate that 2,3,4,7,8-pentachlorodibenzofuran (PeCDF) is more potent than TCDD in some species of birds.[40][13][41][21][42][43] When screened for their ability to induce aryl hydrocarbon hydroxylase (AHH) activity, dioxins with chlorine atoms at a minimum of three out of the four lateral ring positions, and with at least one non-chlorinated ring position are the most active[44]. Of the dioxin-like PCBs, non-ortho congeners are the most toxicologically active, while mono-ortho PCBs are generally less potent[45][9]. Chlorine substitution at ortho positions increases the energetic costs of assuming the coplanar conformation required for binding to the AHR [45]. Thus, a smaller proportion of mono-ortho PCB molecules are able to bind to the AHR and elicit toxic effects, resulting in reduced potency of these congeners. Other PCB congeners, such as di-ortho substituted PCBs, are very weak AHR agonists and do not likely contribute to dioxin-like effects [9].
- Contrary to studies of birds and mammals, even the most potent mono-ortho PCBs bind to AhRs of fishes with very low affinity, if at all (Abnet et al 1999; Doering et al 2014; 2015; Eisner et al 2016; Van den Berg et al 1998).
The role of the AHR in mediating the toxic effects of planar hydrophobic contaminants has been well studied, however the endogenous role of the AHR is less clear [1]. Some endogenous and natural substances, including prostaglandin PGG2 and the tryptophan derivatives indole-3-carbinol, 6-formylindolo[3,2-b]carbazole (FICZ) and kynurenic acid can bind to and activate the AHR. [6][46][47][48][49] The AHR is thought to have important endogenous roles in reproduction, liver and heart development, cardiovascular function, immune function and cell cycle regulation [50][38][51][52][53][54][46][55][56][57] and activation of the AHR by DLCs may therefore adversely affect these processes.